Pathway figure: ERK-MAPK signaling pathway was involved in NFPA
Paper: Multiomics-Based Signaling Pathway Network Alterations in Human Non-functional Pituitary Adenomas. Ying Long, et al. Front Endocrinol (Lausanne). 2019;10:835. PMC6928143, F6
Possible Homo sapiens genes, matched automatically to the figure's text: GRB2, CRK, SRC, PXN, MPI, MOS, VRK2, BAD, EIF4E, MYC, SRF

Caption: ERK-MAPK signaling pathway was involved in NFPA. This pathway was derived from the IPA analysis results of multi-omics, and then it was modified and verified according to the PTMScan results of NFPAs compared to controls. The red color means upregulation of a molecule in NFPAs, and the green color means downregulation of a molecule in NFPAs. The gradient color degree means slightly different expression tendency of that molecule.
